Class: voltage-gated ion channel

Ligands:
- Endogenous: cyclic AMP (activator, agonist; pKd 7.2; mouse; PMID 11331358, 11524455)
- Approved drug: clonidine (channel blocker, antagonist; pIC50 4.4; mouse; PMID 17261653)
- Approved drug: ivabradine (channel blocker, antagonist, non-selective; pIC50 5.7; human; PMID 16387796)
- Approved drug: ivabradine (channel blocker, antagonist; pIC50 6.0; mouse; PMID 16484306)
- Approved drug: propofol (channel blocker; pIC50 5.2; mouse; PMID 16033909, 17569731)
- Cs+ (channel blocker, antagonist, non-selective; pIC50 3.7; human; PMID 16043489)
- EC18 (channel blocker; pEC50 4.7; mouse; PMID 22091830)
- MEL57A (channel blocker; pEC50 6.5; mouse; PMID 22091830)
- Mg2+ (channel blocker; pIC50 3.3; mouse; PMID 18579800)
- ZD7288 (channel blocker, antagonist, non-selective; pIC50 4.7; human; PMID 16043489)
- cilobradine (channel blocker, antagonist; pIC50 5.9; human; PMID 16387796)
- zatebradine (channel blocker, antagonist; pIC50 5.7; human; PMID 16387796)

Rank order of potency: cyclic AMP > cyclic GMP (both weak) (Mouse)

Target: HCN1
Family: Cyclic nucleotide-regulated channels (CNG)
Genes: human HCN1; mouse Hcn1; rat Hcn1